CD180
Organism: Homo sapiens
Protein name: CD180 antigen

Ligands in cell-cell communication lists:
1. LY86 (Lymphocyte antigen 86): listed by EMBRACE (via LIANA), LIANA consensus, LRdb, NicheNet v2, OmniPath ligrecextra, Ramilowski 2015, connectomeDB2020, iTALK; secreted ligand; literature supported; PMID 9763566, 9686597, 21959264, 21857663
2. LGALS9 (Galectin-9): listed by ConnectomeDB2025; inferred from the human pair; PMID 34369876